EC 1.1.1.375: L-2-hydroxycarboxylate dehydrogenase [NAD(P)+] (BRENDA)
Reaction: a (2S)-2-hydroxycarboxylate + NAD(P)+ = a 2-oxocarboxylate + NAD(P)H + H+
Class: Oxidoreductases > Acting on the CH-OH group of donors > With NAD+ or NADP+ as acceptor
Synonyms: lactate/malate dehydrogenase, LDH-like L-MalDH, MdhII, MJ0409, MJ0490
BRENDA pathways: C4 and CAM-carbon fixation; L-lactaldehyde degradation; alanine metabolism; citric acid cycle; coenzyme M biosynthesis; lactate fermentation; methylaspartate cycle; photosynthesis
KEGG pathways: Biosynthesis of secondary metabolites; Carbon fixation in photosynthetic organisms; Cysteine and methionine metabolism; Glycolysis / Gluconeogenesis; Glyoxylate and dicarboxylate metabolism; Methane metabolism; Microbial metabolism in diverse environments; Pyruvate metabolism
MetaCyc pathways: (R)-cysteate degradation; (S)-lactate fermentation to propanoate, acetate and hydrogen; Bifidobacterium shunt; C4 photosynthetic carbon assimilation cycle, NAD-ME type; C4 photosynthetic carbon assimilation cycle, NADP-ME type; C4 photosynthetic carbon assimilation cycle, PEPCK type; TCA cycle I (prokaryotic); TCA cycle II (plants and fungi); TCA cycle III (animals); TCA cycle IV (2-oxoglutarate decarboxylase); TCA cycle V (2-oxoglutarate synthase); TCA cycle VIII (Chlamydia); anaerobic energy metabolism (invertebrates, cytosol); coenzyme M biosynthesis I; formaldehyde assimilation I (serine pathway); gluconeogenesis I; gluconeogenesis III; glyoxylate cycle; heterolactic fermentation; incomplete reductive TCA cycle; malate/L-aspartate shuttle pathway; methylaspartate cycle; mixed acid fermentation; pyruvate fermentation to (S)-lactate; pyruvate fermentation to propanoate I; reductive TCA cycle I; reductive TCA cycle II; sulfolactate degradation I; superpathway of glucose and xylose degradation; superpathway of glyoxylate cycle and fatty acid degradation

Protein:
- mdh (O08349); Archaeoglobus fulgidus [Madern 2001]
- mdh (Q60176); Methanocaldococcus jannaschii, Methanocaldococcus jannaschii DSM 2661 [Graupner 2000, Madern 2001, Lee 2001, Madern 2000]

Natural substrates and products:
- (S)-malate + NAD+ -> oxaloacetate + NADH + H+; Methanocaldococcus jannaschii, Archaeoglobus fulgidus, Methanocaldococcus jannaschii DSM 2661 [Madern 2001]
- 3-sulfopyruvate + NADPH + H+ <=> (2S)-3-sulfolactate + NADP+; Methanocaldococcus jannaschii [Graupner 2000]

Substrates and products:
- no activity with 2-oxoglutarate and 1-oxo-1,3,4,6-hexanetetracarboxylic acid; Methanocaldococcus jannaschii, Methanocaldococcus jannaschii DSM 2661 [Graupner 2000]
- (2S)-3-sulfolactate + NADP+ <=> 3-sulfopyruvate + NADPH + H+ (weak activity, Vmax/KM: 1/min*mg. The enzyme does not catalyse the oxidation of (2S)-3-sulfolactate with NAD+ as cofactor); Methanocaldococcus jannaschii [Graupner 2000]
- (S)-malate + NAD+ <=> oxaloacetate + NADH + H+ (Vmax/KM: 4/min*mg. The enzyme prefers NADP+ over NAD+ in oxidation of (S)-malate); Methanocaldococcus jannaschii, Methanocaldococcus jannaschii DSM 2661 [Graupner 2000]
- (S)-malate + NADP+ <=> oxaloacetate + NADPH + H+ (Vmax/KM: 110/min*mg. The enzyme prefers NADP+ over NAD+ in oxidation of (S)-malate); Methanocaldococcus jannaschii, Methanocaldococcus jannaschii DSM 2661 [Graupner 2000]
- 3-sulfopyruvate + NADH + H+ => (2S)-3-sulfolactate + NAD+ (Vmax/KM: 34/min*mg. The enzyme prefers oxaloacetate over 3-sulfopyruvate using NADH as cofactor); Methanocaldococcus jannaschii [Graupner 2000]
- 3-sulfopyruvate + NADH -> (2R)-3-sulfolactate + NAD+ (preference of NADPH over NADH); Methanocaldococcus jannaschii, Methanocaldococcus jannaschii DSM 2661 [Lee 2001]
- 3-sulfopyruvate + NADPH + H+ <=> (2S)-3-sulfolactate + NADP+ (Vmax/KM: 590/min*mg. The enzyme prefers NADPH over NADH in reduction of 3-sulfopyruvate); Methanocaldococcus jannaschii [Graupner 2000]
- 3-sulfopyruvate + NADPH -> (2R)-3-sulfolactate + NADP+ (the reverse oxidation reaction occurs at least ten to 20 times more slowly. Preference of NADPH over NADH); Methanocaldococcus jannaschii [Lee 2001]
- oxaloacetate + NADH + H+ <=> (S)-malate + NAD+; Methanocaldococcus jannaschii, Methanocaldococcus jannaschii DSM 2661 [Madern 2000]
- oxaloacetate + NADH + H+ <=> (S)-malate + NAD+ (Vmax/KM: 120 /min*mg. The enzyme prefers oxaloacetate over 3-sulfopyruvate using NADH as cofactor. The enzyme prefers NADPH over NADH in reduction of oxaloacetate); Methanocaldococcus jannaschii, Methanocaldococcus jannaschii DSM 2661 [Graupner 2000]
- oxaloacetate + NADH <=> (S)-malate + NAD+ (preference of NADPH over NADH); Methanocaldococcus jannaschii, Methanocaldococcus jannaschii DSM 2661 [Lee 2001]
- oxaloacetate + NADPH + H+ <=> (S)-malate + NADP+; Methanocaldococcus jannaschii, Methanocaldococcus jannaschii DSM 2661 [Madern 2000]
- oxaloacetate + NADPH + H+ <=> (S)-malate + NADP+ (Vmax/KM: 160/min*mg. The enzyme prefers NADPH over NADH in reduction of oxaloacetate); Methanocaldococcus jannaschii, Methanocaldococcus jannaschii DSM 2661 [Graupner 2000]
- oxaloacetate + NADPH <=> (S)-malate + NADP+ (the reverse oxidation reaction occurs at least ten to 20 times more slowly. Preference of NADPH over NADH); Methanocaldococcus jannaschii, Methanocaldococcus jannaschii DSM 2661 [Lee 2001]
- pyruvate + NADH + H+ => (S)-lactate + NAD+ (ratio of reaction rates for NADPH and NADH is 1.3-1.6 in the temperature range of 30-60°C (with 0.4 mM fructose 1,6-bisphosphate). The enzymatic activity for the oxidation reaction can not be measured under the tested conditions); Methanocaldococcus jannaschii, Methanocaldococcus jannaschii DSM 2661 [Lee 2001]
- pyruvate + NADH -> (S)-lactate + NAD+ (preference of NADPH over NADH. Activity is detected only when the allosteric activator fructose-1,6-bisphosphate is added to the assay mixture); Methanocaldococcus jannaschii [Lee 2001]
- pyruvate + NADPH + H+ => (S)-lactate + NADP+ (ratio of reaction rates for NADPH and NADH is 1.3-1.6 in the temperature range of 30-60°C (with 0.4 mM fructose 1,6-bisphosphate). The enzymatic activity for the oxidation reaction can not be measured under the tested conditions); Methanocaldococcus jannaschii, Methanocaldococcus jannaschii DSM 2661 [Lee 2001]
- pyruvate + NADPH -> (S)-lactate + NADP+ (preference of NADPH over NADH. Activity is detected only when the allosteric activator fructose-1,6-bisphosphate is added to the assay mixture); Methanocaldococcus jannaschii [Lee 2001]

Cofactors:
- NAD(P)H (the cofactor is bound at the active site); Methanocaldococcus jannaschii [Lee 2001]
- NAD+ (preference of NADP(H) over NAD(H). The cofactor preference is explained by the presence of a glycine residue in the cofactor binding pocket (Gly33), which replaces a conserved aspartate (or glutamate) residue in other NAD-dependent L-lactate dehydrogenases or malate dehydrogenases); Methanocaldococcus jannaschii [Lee 2001]
- NAD+ (the enzyme prefers NADP+ over NAD+ in oxidation of (S)-malate); Methanocaldococcus jannaschii [Graupner 2000]
- NADH (NADPH is the preferred coenzyme); Methanocaldococcus jannaschii [Madern 2000]
- NADH (preference of NADP(H) over NAD(H).. The ratio of reaction rates for NADPH and NADH is 1.3-1.6 in the temperature range of 30-60°C. The cofactor preference is explained by the presence of a glycine residue in the cofactor binding pocket (Gly33), which replaces a conserved aspartate (or glutamate) residue in other NAD-dependent L-lactate dehydrogenases or malate dehydrogenases); Methanocaldococcus jannaschii [Lee 2001]
- NADH (preference of NADPH over NADH. The cofactor NADP(H) is bound at the active site); Methanocaldococcus jannaschii [Lee 2001]
- NADH (the enzyme prefers NADPH over NADH in reduction of oxaloacetate); Methanocaldococcus jannaschii [Graupner 2000]
- NADP+ (preference of NADP(H) over NAD(H). The cofactor preference is explained by the presence of a glycine residue in the cofactor binding pocket (Gly33), which replaces a conserved aspartate (or glutamate) residue in other NAD-dependent L-lactate dehydrogenases or malate dehydrogenases); Methanocaldococcus jannaschii [Lee 2001]
- NADP+ (the enzyme prefers NADP+ over NAD+ in oxidation of (S)-malate); Methanocaldococcus jannaschii [Graupner 2000]
- NADPH (NADPH is the preferred coenzyme); Methanocaldococcus jannaschii [Madern 2000]
- NADPH (preference of NADP(H) over NAD(H). The ratio of reaction rates for NADPH and NADH is 1.3-1.6 in the temperature range of 30-60°C. The cofactor preference is explained by the presence of a glycine residue in the cofactor binding pocket (Gly33), which replaces a conserved aspartate (or glutamate) residue in other NAD-dependent L-lactate dehydrogenases or malate dehydrogenases); Methanocaldococcus jannaschii [Lee 2001]
- NADPH (preference of NADPH over NADH. The cofactor NADP(H) is bound at the active site); Methanocaldococcus jannaschii [Lee 2001]
- NADPH (the enzyme prefers NADPH over NADH in reduction of oxaloacetate or 3-sulfopyruvate); Methanocaldococcus jannaschii [Graupner 2000]

Metals and ions:
- Ca2+ (in the presence of NADPH, 10 mM MgCl2, MnCl2 or CaCl2 is required to support full activity. When using NADH as coenzyme enzymatic activity is insensitive to salt concentration); Methanocaldococcus jannaschii [Madern 2000]
- K+ (in the presence of NADPH, full enzymatic activity requires a minimum salt concentration of 0.1 M NaCl or KCl. At lower salt concentrations, the activity decreases by a factor of three. When using NADH as coenzyme enzymatic activity is insensitive to salt concentration); Methanocaldococcus jannaschii [Madern 2000]
- Mg2+ (in the presence of NADPH, 10 mM MgCl2, MnCl2 or CaCl2 is required to support full activity. When using NADH as coenzyme enzymatic activity is insensitive to salt concentration); Methanocaldococcus jannaschii [Madern 2000]
- Mn2+ (in the presence of NADPH, 10 mM MgCl2, MnCl2 or CaCl2 is required to support full activity. When using NADH as coenzyme enzymatic activity is insensitive to salt concentration); Methanocaldococcus jannaschii [Madern 2000]
- Na+ (in the presence of NADPH, full enzymatic activity requires a minimum salt concentration of 0.1 M NaCl or KCl. At lower salt concentrations, the activity decreases by a factor of three. When using NADH as coenzyme enzymatic activity is insensitive to salt concentration); Methanocaldococcus jannaschii [Madern 2000]

Activators (+):
- D-fructose 1,6-bisphosphate (activates); Methanocaldococcus jannaschii [Lee 2001]

Inhibitors (-):
- oxaloacetate (above 0.3 mM); Methanocaldococcus jannaschii [Madern 2000]

KM:
- 0.02 mM for NADPH (70°C, pH 8.0); Methanocaldococcus jannaschii [Madern 2000]
- 0.025 mM for (S)-malate (70°C, pH 9.5, cofactor: NADP+); Methanocaldococcus jannaschii [Graupner 2000]
- 0.06 mM for oxaloacetate (70°C, pH 8.0); Methanocaldococcus jannaschii [Madern 2000]
- 0.14 mM for NADH (70°C, pH 8.0); Methanocaldococcus jannaschii [Madern 2000]
- 0.15 mM for (S)-malate (70°C, pH 9.5, cofactor: NAD+); Methanocaldococcus jannaschii [Graupner 2000]
- 0.19 mM for 3-sulfopyruvate (70°C, pH 8.0, cofactor: NADPH); Methanocaldococcus jannaschii [Graupner 2000]
- 0.2 mM for NADPH (pH 6.0-7.0, 45°C); Methanocaldococcus jannaschii [Lee 2001]
- 0.25 mM for oxaloacetate (70°C, pH 8.0, cofactor: NADH); Methanocaldococcus jannaschii [Graupner 2000]
- 0.3 mM for oxaloacetate (70°C, pH 8.0, cofactor: NADPH); Methanocaldococcus jannaschii [Graupner 2000]
- 0.84 mM for pyruvate (pH 6.0-7.0, 45°C); Methanocaldococcus jannaschii [Lee 2001]
- 0.84 mM for pyruvate (pH 6.6, 45°C); Methanocaldococcus jannaschii [Lee 2001]
- 1.3 mM for 3-sulfopyruvate (70°C, pH 8.0, cofactor: NADH); Methanocaldococcus jannaschii [Graupner 2000]
- 4.6 mM for (2S)-3-sulfolactate (70°C, pH 9.5, cofactor: NADP+); Methanocaldococcus jannaschii [Graupner 2000]

Subunits:
- dimer (the effects of high temperature, cofactor binding, and high phosphate concentration are studied. They do not modify the oligomeric state of the enzyme. Enzymatic activity of the dimeric enzyme is controlled by a pH-dependent transition at pH 7 without dissociation of the subunits); Archaeoglobus fulgidus [Madern 2001]
- tetramer (exists in solution predominantly as a tetramer); Methanocaldococcus jannaschii [Lee 2001]
- tetramer (the effects of high temperature, cofactor binding, and high phosphate concentration are studied. They do not modify the oligomeric state of the enzyme); Methanocaldococcus jannaschii [Madern 2001]

Molecular weight:
- 113000 Da (sedimentation analysis); Methanocaldococcus jannaschii [Madern 2001]
- 57000 Da (sedimentation analysis); Archaeoglobus fulgidus [Madern 2001]

pH optimum:
- 6-7 (assay at); Methanocaldococcus jannaschii [Lee 2001]
- 6.6 (assay at); Methanocaldococcus jannaschii [Lee 2001]
- 8 (assay at); Methanocaldococcus jannaschii, Archaeoglobus fulgidus [Madern 2001]

pH range:
- 7 (enzymatic activity of the dimeric enzyme is controlled by a pH-dependent transition between an active and inactive dimeric state at pH 7 without dissociation of the subunits); Archaeoglobus fulgidus [Madern 2001]

Temperature optimum:
- 45 °C (assay at); Methanocaldococcus jannaschii [Lee 2001]
- 70 °C (assay at); Methanocaldococcus jannaschii, Archaeoglobus fulgidus [Graupner 2000, Madern 2001, Madern 2000]
- 80 °C (assay at); Methanocaldococcus jannaschii [Madern 2001]

Thermal stability:
- 80 °C (thermal transition between active and inactive enzyme starts at about 80°C and follows first-order kinetics); Methanocaldococcus jannaschii [Madern 2000]

Oxidation stability:
- the enzyme is not sensitive to oxygen; Methanocaldococcus jannaschii [Madern 2000]

Organic solvents:
- guanidine-HCl (transition between folded and unfolded enzyme (monitored by the change in molar ellipticity at 222 nm) is found at 2 M guanidine hydrochloride); Methanocaldococcus jannaschii [Madern 2000]

Crystal structure:
- determined in two crystal forms: a dimeric structure in the orthorhombic crystal at 1.9 A resolution and a tetrameric structure in the tetragonal crystal at 2.8 A; Methanocaldococcus jannaschii [Lee 2001]
- the three-dimensional structure is determined in two crystal forms: a dimeric structure in the orthorhombic crystal at 1.9 A resolution and a structure in the tetragonal crystal at 2.8 A; Methanocaldococcus jannaschii [Lee 2001]
- the three-dimensional structure of its gene product has been determined in two crystal forms: a dimeric structure in the orthorhombic crystal at 1.9 A resolution and a tetrameric structure in the tetragonal crystal at 2.8 A; Methanocaldococcus jannaschii [Lee 2001]

Cloning:
- expression in Escherichia coli; Methanocaldococcus jannaschii [Madern 2001]
- overexpressed in Escherichia coli; Methanocaldococcus jannaschii [Graupner 2000]

Names used:
- lactate/malate dehydrogenase; Methanocaldococcus jannaschii [Lee 2001]
- LDH-like L-MalDH; Methanocaldococcus jannaschii, Archaeoglobus fulgidus [Madern 2001]
- MdhII; Methanocaldococcus jannaschii [Graupner 2000, Lee 2001]
- MJ0409 (locus name); Methanocaldococcus jannaschii [Lee 2001, Madern 2000]
- MJ0490; Methanocaldococcus jannaschii [Lee 2001]
- MJ0490 (locus name); Methanocaldococcus jannaschii [Graupner 2000, Lee 2001]

References:
[Graupner 2000] Graupner, M.; Xu, H.; White, R.H. Identification of an archaeal 2-hydroxy acid dehydrogenase catalyzing reactions involved in coenzyme biosynthesis in methanoarchaea (2000), J. Bacteriol., 182, 3688-3692.
[Madern 2001] Madern, D.; Ebel, C.; Dale, H.A.; Lien, T.; Steen, I.H.; Birkeland, N.K.; Zaccai, G. Differences in the oligomeric states of the LDH-like L-MalDH from the hyperthermophilic archaea Methanococcus jannaschii and Archaeoglobus fulgidus (2001), Biochemistry, 40, 10310-10306.
[Lee 2001] Lee, B.I.; Chang, C.; Cho, S.J.; Eom, S.H.; Kim, K.K.; Yu, Y.G.; Suh, S.W. Crystal structure of the MJ0490 gene product of the hyperthermophilic archaebacterium Methanococcus jannaschii, a novel member of the lactate/malate family of dehydrogenases (2001), J. Mol. Biol., 307, 1351-1362.
[Madern 2000] Madern, D. The putative L-lactate dehydrogenase from Methanococcus jannaschii is an NADPH-dependent L-malate dehydrogenase (2000), Mol. Microbiol., 37, 1515-1520.